YBL055C (SGD:S000000151)
Organism: Saccharomyces cerevisiae S288C
Type: Gene Ontology causal activity model

Annotated activities:
- YBL055C has 3'-5'-DNA exonuclease activity [direct assay: PMID 15657035]
- YBL055C has endonuclease activity [direct assay: PMID 15657035]
- YBL055C acts in apoptotic DNA fragmentation [mutant phenotype: PMID 15657035]
- YBL055C acts in cellular response to oxidative stress [mutant phenotype: PMID 15657035]
Other statements:
- YBL055C (located in cytoplasm) [high throughput direct assay: PMID 14562095]